Possible Homo sapiens genes, matched automatically to the figure's text: AR, MTOR, SRC, TF, ELK1
Possible Mus musculus genes, matched automatically to the figure's text: Cdk4, Ar, Cdk6, Cdk2, Mtor, Src, ras, 106821731, Elk1

Caption: Androgen regulation of cell cycle and CDK4/6 pathway. Genomic AR signaling activates androgen response elements (ARE) to promote cell proliferation. Non-genomic AR signaling acts via membrane bound AR and activated cytosolic AR by activating PI3K/AKT, Src, Ras/Raf, and PKC to regulate MAPK/ERK activating ELK1 transcription factor to promote cell proliferation. Non-MAPK/ERK-dependent AR signaling includes membrane bound AR increasing intracellular calcium activating PKA and transcription factors (TF) to also promote cell proliferation. PI3K/AKT activates mTOR which leads to increase cyclin D1, in addition, PI3K/AKT phosphorylates the transcription factor FOXO1 which causes cytosolic degradation preventing FOXO1’s tumor suppressor effects. Cytosolic AR also down-regulates p21 and p27, cyclin-dependent kinase inhibitors that negatively regulate cell cycle progression. Cyclin D1 activates CDK4/6 which leads to phosphorylation of the hypo-phosphorylated active Rb, generating a hyper-phosphorylated inactive Rb state. When Rb is hyper-phosphorylated, the activating transcription factor E2F is released and enters the nucleus to promote transition from G1 (pre-DNA synthesis) to S phase (DNA synthesis). CDK4/6 inhibitors block this pathway by preventing phosphorylation of Rb, thereby keeping Rb in its active tumor suppressor state, and not allowing the activating E2F to be released to enter the nucleus.
Paper: Novel Therapeutic Strategies for CDK4/6 Inhibitors in Metastatic Castrate-Resistant Prostate Cancer. Adam M Kase, et al. Onco Targets Ther. 2020;13:10499-10513. PMC7576355, F1
Pathway figure: Androgen regulation of cell cycle and CDK4/6 pathway
